MNXR170721: reaction in the MetaNetX namespace

Reaction: H(+) + octadecanoate + 2-hexadecanoyl-sn-glycero-3-phosphocholine = 1-octadecanoyl-2-hexadecanoyl-sn-glycero-3-phosphocholine + H2O
Mass and charge balanced.

The same reaction in each source database:
- Rhea 56444: 1-octadecanoyl-2-hexadecanoyl-sn-glycero-3-phosphocholine + H2O = 2-hexadecanoyl-sn-glycero-3-phosphocholine + octadecanoate + H(+)
